Sectm1b
Organism: Mus musculus
Protein name: Secreted and transmembrane protein 1b

Receptors in cell-cell communication lists:
- Cd7 (T-cell antigen CD7): listed by Yuzwa 2016